Kinetic measurements of one enzymatic reaction
Drosophila melanogaster: peptidyl-dipeptidase A (EC 3.4.15.1), Ance (Q10714). Source: Drosophila melanogaster angiotensin I-converting enzyme expressed in Pichia pastoris resembles the C domain of the mammalian homologue and does not require glycosylation for secretion and enzymic activity (PMID 8761461).
  - forward direction; rate law Michaelis-Menten; recombinant; pH 7, 37 °C; kcat/Km(N-Acetyl-Ser-Asp-Lys-Pro) 2e+04 M^-1 s^-1, kcat 1.2 s^-1, concentration(N-Acetyl-Ser-Asp-Lys-Pro) 4e-06 to 0.001 M, Km(N-Acetyl-Ser-Asp-Lys-Pro) 5.34e-05 M, concentration(unknown compound) 1e-08 M
  - forward direction
Homo sapiens: peptidyl-dipeptidase A (EC 3.4.15.1).
  - forward direction; rate law Michaelis-Menten; recombinant; pH 7, 37 °C; kcat 0.4 s^-1, concentration(unknown compound) 1e-08 M, Km(N-Acetyl-Ser-Asp-Lys-Pro) 3.9e-05 M, concentration(N-Acetyl-Ser-Asp-Lys-Pro) 4e-06 to 0.001 M
Homo sapiens: peptidyl-dipeptidase A (EC 3.4.15.1). Source: Drosophila melanogaster angiotensin I-converting enzyme expressed in Pichia pastoris resembles the C domain of the mammalian homologue and does not require glycosylation for secretion and enzymic activity (PMID 8761461).
  - forward direction; rate law Michaelis-Menten; recombinant; pH 7, 37 °C; concentration(N-Acetyl-Ser-Asp-Lys-Pro) 4e-06 to 0.001 M, concentration(unknown compound) 1e-08 M, kcat 15.5 s^-1, Km(N-Acetyl-Ser-Asp-Lys-Pro) 3.1e-05 M

Reaction: H2O + N-Acetyl-Ser-Asp-Lys-Pro <-> Lys-Pro + N-Acetyl-Ser-Asp (SABIO-RK)
MetaNetX Reaction: MNXR131061